Regulator: ERAP1
Type: protein
Organism: Homo sapiens
Identifier: Q9NZ08
Protein name: Endoplasmic reticulum aminopeptidase 1

Targets:
1. ERAP1 up-regulates the quantity of peptide antigen (small molecule) by chemical modification. PMID 31810556
2. ERAP1 down-regulates the quantity of oligopeptide (small molecule) by chemical modification. PMID 31810556